Organism: Homo sapiens

Regulation collected from pathway and interaction resources:
- CTDP1 (RNA polymerase II subunit A C-terminal domain phosphatase) activates [this gene product] [HINT, Wang; PMID 18562274, 35271311]
- Signalling regulators without a cited paper, each activates [this gene product]: CCNT1, CCNT2, CDK9, ERCC2, ERCC3, GTF2H1, GTF2H3, GTF2H4 [Wang]
- Signalling regulators without a cited paper, each acts on [this gene product]: TRIM24 [PhosphoPoint]
- Binding partners, no direction known: ATF4 [HPRD, IntAct, Lit-BM-17, SPIKE; PMID 12860379, 16189514]; CCHCR1 [HPRD, Lit-BM-17; PMID 16141233]; EEF1A1 [HPRD, SPIKE; PMID 16169070]; ERG28 [HPRD, SPIKE; PMID 16169070]; LRIF1 [HPRD, SPIKE; PMID 16169070]; MED10 [HINT, SPIKE; PMID 15175163, 35271311, 17145710]; MED19 [HINT, SPIKE; PMID 15175163, 21729782, 35271311, 17145710]; MED26 [HINT, SPIKE; PMID 15175163, 21729782, 17145710]; MED29 [HINT, SPIKE; PMID 15175163, 35271311, 17145710]; MED9 [HINT, SPIKE; PMID 15175163, 35271311, 17145710]; NELFA [HINT, Wang; PMID 18562274, 26496610]; POLR2A [HINT, HPRD, Wang; PMID 18562274, 19240132, 27193682, 30190596, 31110295, 33707221, 33767390, 35271311, 9201987]; POLR2B [HINT, HPRD, Wang; PMID 18562274, 27193682, 30190596, 31110295, 33707221, 33767390, 35271311, 9201987]; [this gene product] [HINT, HPRD; PMID 10567706, 9201987]; POLR2D [HINT, HPRD, Wang; PMID 10567706, 18562274, 33961781, 35271311]; POLR2E [HINT, HPRD, Wang; PMID 10567706, 18562274, 35271311, 9201987]; POLR2F [HINT, HPRD, Wang; PMID 26496610, 33961781, 35271311, 9201987]; POLR2G [HINT, HPRD, Wang; PMID 26496610, 33961781, 35271311, 9201987]; POLR2H [HINT, HPRD, Wang; PMID 18562274, 27193682, 30190596, 31110295, 33707221, 33767390, 35271311, 9201987]; POLR2J [HINT, HPRD, Lit-BM-17, Wang; PMID 12207009, 18562274, 27193682, 30190596, 31110295, 33707221, 33767390, 33961781, 35271311, 9201987, 9607318]; POLR2K [HINT, HPRD, Wang; PMID 27193682, 30190596, 31110295, 33707221, 33767390, 35271311, 9201987]; POLR2L [HINT, HPRD, Wang; PMID 10567706, 27193682, 30190596, 31110295, 33707221, 33767390, 33961781, 35271311, 9201987]; SMARCC2 [HPRD, SPIKE; PMID 16169070, 16713569]; STC2 [HPRD, SPIKE; PMID 16169070]; UBE2W [HPRD, SPIKE; PMID 16169070, 17145710]

Intercellular roles and location: intracellular

Target: POLR2C
Identifier: P19387
Protein name: DNA-directed RNA polymerase II subunit RPB3